RHEA:75887: ADP-1-deoxy-1,O(4)-didehydro-D-ribose + L-arginyl-[protein] = ADP-riboxanated L-argininyl-[protein] + NH4(+) + H(+)

Left side:
- ADP-1-deoxy-1,O(4)-didehydro-D-ribose [ADP-1-deoxy-O-didehydro-ribofuranosylium(1−)]: CHEBI:194486; formula C15H20N5O13P2, charge -1; SMILES Nc1ncnc2c1ncn2[C@@H]1O[C@H](COP(=O)([O-])OP(=O)([O-])OC[C@H]2[O+]=C[C@H](O)[C@@H]2O)[C@@H](O)[C@H]1O
- L-arginyl-[protein]: GENERIC:10532; reactive part L-arginine residue (CHEBI:29965)
Right side:
- ADP-riboxanated L-argininyl-[protein]: GENERIC:17719; reactive part ADP-2'-imine-ribofurano[1',2':4,5]oxazolidine residue (CHEBI:184300)
- NH4(+) [ammonium]: CHEBI:28938; formula H4N, charge 1; SMILES [NH4+]
- H(+) [hydron]: CHEBI:15378; formula H, charge 1; SMILES [H+]
Reaction SMILES (left to right): NC1=C2/N=C\N([C@@H]3O[C@H](COP(=O)([O-])OP(=O)([O-])OC[C@H]4[O+]=C[C@H](O)[C@@H]4O)[C@@H](O)[C@H]3O)C2=NC=N1.*N[C@@H](CCCNC(N)=[NH2+])C(*)=O>>*N[C@@H](CCCN1C(=N)O[C@]2([H])[C@H](O)[C@@H](COP(=O)([O-])OP(=O)([O-])OC[C@H]3O[C@@H](N4C=NC5=C4N=CN=C5N)[C@H](O)[C@@H]3O)O[C@]12[H])C(*)=O.[H][N+]([H])([H])[H].[H+]
Status: approved, chemically balanced.
Gene Ontology function: GO:0140740 ADP-riboxanase-[protein] activity
Comment: RHEA:75887 part of RHEA:69500

Literature: PMID:36423631
